XRN2: innate immunity interactions
Curated in InnateDB. Organism: Homo sapiens.

BMI1 interacts with XRN2 (physical association). coimmunoprecipitation, epithelial cell, prostate gland, PMID 24457600; affinity chromatography technology, PMID 24457600
Complex of 11 interactors (physical association). anti tag coimmunoprecipitation, epithelial cell, embryonic kidney cell line, PMID 21903422
Complex of 37 interactors (physical association). anti tag coimmunoprecipitation, epithelial cell, embryonic kidney cell line, PMID 21903422